Glycerol degradation via glycerol kinase pathway in Bordetella parapertussis (strain 12822 / ATCC BAA-587 / NCTC 13253)

Class: Polyol metabolism

Sub-pathway: sn-glycerol 3-phosphate from glycerol
Step 1 of 1: Glycerol kinase, gene glpK (BPP3969), UniProt Q7W3R1, EC 2.7.1.30
  glycerol + ATP = sn-glycerol 3-phosphate + ADP + H(+) [RHEA:21644]
  Regulation: Inhibited by fructose 1,6-bisphosphate (FBP).
  Function: Key enzyme in the regulation of glycerol uptake and metabolism. Catalyzes the phosphorylation of glycerol to yield sn-glycerol 3-phosphate.
  Evidence for the pathway: by sequence model
